Regulon: GalR regulon
Species: Thermosipho africanus TCF52B
Database: RegPrecise 3
Biological process: Galactosides utilization
Effector: Galactose
Regulator family: LacI
Regulator locus tag: THA_1577
Regulog: GalR - Thermotogales
Regulator type: Transcription factor
Regulation mode: repressor
Size: 8 genes in 1 operons
Method: comparative genomics reconstruction; positions are relative to the first gene's start codon

Regulated operons:
- lacE-lacF-lacG-galR-lacZ-THA_1579-galT-galK. Site: TCGGTAACATTACCGG at -60 (score 4.8). Genes: lacE (THA_1574): Predicted lactose ABC transporter, substrate binding protein; lacF (THA_1575): Predicted lactose ABC transporter, permease protein 1; lacG (THA_1576): Predicted lactose ABC transporter, permease protein 2; galR (THA_1577): Predicted regulator of galactoside utilization, LacI family; lacZ (THA_1578): Beta-galactosidase (EC 3.2.1.23), LacZ family; THA_1579: alpha-galactosidase, putative; galT (THA_1580): Galactose-1-phosphate uridylyltransferase (EC 2.7.7.10); galK (THA_1581): Galactokinase (EC 2.7.1.6).
